Equation: alpha-L-rhamnosyl-(1->3)-alpha-D-galactosyl-1-diphospho-di-trans,octa-cis-undecaprenol + GDP-alpha-D-mannose = alpha-D-Man-(1->4)-alpha-L-Rha-(1->3)-alpha-D-Gal-di-trans,octa-cis-undecaprenyl diphosphate + GDP + H(+)
Left side:
- alpha-L-rhamnosyl-(1->3)-alpha-D-galactosyl-1-diphospho-di-trans,octa-cis-undecaprenol [α-L-rhamnopyranosyl-(1→3)-α-D-galactopyranosyl-diphospho-ditrans,octacis-undecaprenol(2−)]: CHEBI:167467; formula C67H110O16P2, charge -2; SMILES CC(C)=CCC/C(C)=C/CC/C(C)=C/CC/C(C)=C\CC/C(C)=C\CC/C(C)=C\CC/C(C)=C\CC/C(C)=C\CC/C(C)=C\CC/C(C)=C\CC/C(C)=C\COP(=O)([O-])OP(=O)([O-])O[C@H]1O[C@H](CO)[C@H](O)[C@H](O[C@@H]2O[C@@H](C)[C@H](O)[C@@H](O)[C@H]2O)[C@H]1O
- GDP-alpha-D-mannose [GDP-α-D-mannose(2−)]: CHEBI:57527; formula C16H23N5O16P2, charge -2; SMILES Nc1nc2c(ncn2[C@@H]2O[C@H](COP(=O)([O-])OP(=O)([O-])O[C@H]3O[C@H](CO)[C@@H](O)[C@H](O)[C@@H]3O)[C@@H](O)[C@H]2O)c(=O)[nH]1
Right side:
- alpha-D-Man-(1->4)-alpha-L-Rha-(1->3)-alpha-D-Gal-di-trans,octa-cis-undecaprenyl diphosphate [α-D-mannopyranosyl-(1→4)-α-L-rhamnopyranosyl-(1→3)-α-D-galactopyranosyl-diphospho-ditrans,octacis-undecaprenol(2−)]: CHEBI:157670; formula C73H120O21P2, charge -2; SMILES CC(C)=CCC/C(C)=C/CC/C(C)=C/CC/C(C)=C\CC/C(C)=C\CC/C(C)=C\CC/C(C)=C\CC/C(C)=C\CC/C(C)=C\CC/C(C)=C\CC/C(C)=C\COP(=O)([O-])OP(=O)([O-])O[C@H]1O[C@H](CO)[C@H](O)[C@H](O[C@@H]2O[C@@H](C)[C@H](O[C@H]3O[C@H](CO)[C@@H](O)[C@H](O)[C@@H]3O)[C@@H](O)[C@H]2O)[C@H]1O
- GDP [GDP(3−)]: CHEBI:58189; formula C10H12N5O11P2, charge -3; SMILES Nc1nc2c(ncn2[C@@H]2O[C@H](COP(=O)([O-])OP(=O)([O-])[O-])[C@@H](O)[C@H]2O)c(=O)[nH]1
- H(+) [hydron]: CHEBI:15378; formula H, charge 1; SMILES [H+]
Reaction SMILES (left to right): CC(C)=CCC/C(C)=C/CC/C(C)=C/CC/C(C)=C\CC/C(C)=C\CC/C(C)=C\CC/C(C)=C\CC/C(C)=C\CC/C(C)=C\CC/C(C)=C\CC/C(C)=C\COP(=O)([O-])OP(=O)([O-])O[C@H]1O[C@H](CO)[C@H](O)[C@H](O[C@@H]2O[C@@H](C)[C@H](O)[C@@H](O)[C@H]2O)[C@H]1O.NC1=NC2=C(N=CN2[C@@H]2O[C@H](COP(=O)([O-])OP(=O)([O-])O[C@H]3O[C@H](CO)[C@@H](O)[C@H](O)[C@@H]3O)[C@@H](O)[C@H]2O)C(=O)N1>>CC(C)=CCC/C(C)=C/CC/C(C)=C/CC/C(C)=C\CC/C(C)=C\CC/C(C)=C\CC/C(C)=C\CC/C(C)=C\CC/C(C)=C\CC/C(C)=C\CC/C(C)=C\COP(=O)([O-])OP(=O)([O-])O[C@H]1O[C@H](CO)[C@H](O)[C@H](O[C@@H]2O[C@@H](C)[C@H](O[C@H]3O[C@H](CO)[C@@H](O)[C@H](O)[C@@H]3O)[C@@H](O)[C@H]2O)[C@H]1O.NC1=NC2=C(N=CN2[C@@H]2O[C@H](COP(=O)([O-])OP(=O)([O-])[O-])[C@@H](O)[C@H]2O)C(=O)N1.[H+]
Status: approved, chemically balanced.

Enzymes curated in Swiss-Prot (1 proteins, 1 organisms):
- Salmonella typhimurium (strain LT2 / SGSC1412 / ATCC 700720): rfbU (P26402; physiological direction left-to-right; experimental; PMID:7684736)

Literature: PMID:7684736

Enzyme classification: EC 2.4.1.378, GDP-mannose:alpha-L-Rha-(1->3)-alpha-D-Gal-PP-Und alpha-1,4-mannosyltransferase
Cross-references: MetaCyc RXN-21843
Rhea entry RHEA:66956.
